# [3H]5-HT
Type: synthetic organic

Targets:
- 5-HT1D receptor [HTR1D] (agonist, full agonist; pKd 8.2-8.6; human; PMID 1565658, 9776361, 9605573)
- 5-ht1e receptor [HTR1E] (agonist, full agonist; pKd 8.1-8.2; human; PMID 8863519, 1608964)
- 5-HT2B receptor [Htr2b] (agonist, full agonist; pKd 8.1; rat; PMID 8450835)
- 5-HT7 receptor [HTR7] (agonist, full agonist; pKd 8.1-9.0; human; PMID 9303561, 8226867)